Pathway figure: Signaling Pathways Controlling Microglia Chemotaxis
Paper: Signaling Pathways Controlling Microglia Chemotaxis. Yang Fan, et al. Mol Cells. 2017 Mar 31;40(3):163-168. PMC5386953, F2
Text mining of the figure suggests these Homo sapiens genes: CD36, SRC, VASP

Caption: Chemoattractant (ADP or ATP) triggers signaling by activating its specific Gi/o-coupled receptor, P2Y12, which leads to the elevation of PI(3,4,5)P3 by the activation of PI3Kα via Gαi and PI3Kγ via Gβγ, leading to the activation of Akt. Ras is activated at the leading edge and also important for the activation of the PI3K pathway. Gβγ released from Gαi also can elevate intracellular cAMP by the activation of AC, causing VASP phosphorylation by PKA. Activation of Src via Gαi causes phosphorylation of paxillin at Tyr31, which is essential for focal adhesion assembly. ADP stimulation of P2Y12R recruits β-arrestin which recruits and activates ERK1/2. ERK1/2 phosphorylates Ser83 of paxillin that is required for adhesion disassembly. Activation of P2Y12R increases iPLA2 activity which is required for the vesicular recycling of integrin and Src.
